# GCR1 regulon (part 1 of 5)

Organism: Saccharomyces cerevisiae S288c
Source: YEASTRACT+
Targets: 6260 genes: 225 with DNA binding evidence, 6236 with expression evidence, 201 with both
Sign: positive means that the factor raises the gene's expression

lacZ - wt vs mutant promoter sequence (direct evidence; Dudley 1999, PMID 10101163). Strain S288c. Condition: SD medium; mid-log phase. Genes positively regulated (1):
HIS4

EMSA (direct evidence; Herrero 1999, PMID 10510295). Strain S288c. Condition: YPD medium; mid-log phase. Genes bound (1):
GLK1

DNA footprinting (direct evidence; Türkel 2003, PMID 12655409). Strain S288c. Genes bound (1):
SUC2

Chip-on-chip (direct evidence; Harbison 2004, PMID 15343339). Strain S288c. Condition: YPD medium; mid-log phase. Genes bound (15):
PGI1, SNU56, TRS31, YER097W, UBP9, BMH1, TDH3, SBP1, PDC1, CDC19, YDR210C-C, YDR316W-B, YDR316W-A, YER137C-A, YGR038C-A

Chip-on-chip (direct evidence; Harbison 2004, PMID 15343339). Strain S288c. Genes bound (1):
YDR210C-C

EMSA (direct evidence; Huie 1992, PMID 1588965). Strain S288c. Condition: in vitro. Genes bound (3):
PGK1, ENO1, ADH1

DNA footprinting (direct evidence; Huie 1992, PMID 1588965). Strain S288c. Condition: YP medium supplemented with 2% lactic acid to an optical density (A60) of 1. Genes bound (1):
TPI1

Chip-on-chip (direct evidence; Workman 2006, PMID 16709784). Strain S288c. Genes bound (2):
MAK32, SNU56

DNA footprinting (direct evidence; Santangelo 1990, PMID 2405258). Strain S173-6B. Condition: SC medium with glucose/pyruvate. Genes positively regulated (3):
TEF2, ADH1, TEF1

RT-PCR - wt vs mutant promoter sequence (direct evidence; Kim 2015, PMID 26431967). Strain S288c. Condition: 12h growth. Genes positively regulated (5):
RPL30, HXT1, RPS18B, ADH1, RPL11A

ChIP-exo (direct evidence; Holland 2019, PMID 30976803). Strain CEN.PK 113-5D. Condition: Cells were cultivated in chemostats in anaerobic glucose limited medium with a dilution rate of 0.1 h-1 at 30.C. Samples were collected after steady state was achieved for 48-60 h. Genes bound (25):
PGI1, ADP1, PGK1, GPD1, TPI1, ESF1, URA3, BMH1, MDJ1, HXK1, TDH3, PFK1, ENO1, ENO2, GPP1, TDH2, GPM1, FBA1, PFK2, POR1, ADH1, MAM3, GCR1, CDC19, TDH1

ChIP-exo (direct evidence; Holland 2019, PMID 30976803). Strain CEN.PK 113-5D. Condition: Cells were cultivated in chemostats in nitrogen limited medium with a dilution rate of 0.1 h-1 at 30.C. Samples were collected after steady state was achieved for 48-60 h. Genes bound (25):
PGI1, ADP1, PGK1, PMP1, GPD1, TPI1, URA3, BMH1, MDJ1, TDH3, PFK1, ENO1, ENO2, GPP1, TDH2, GPM1, FBA1, PDC1, PFK2, ZEO1, ADH1, MAM3, GCR1, CDC19, TDH1

ChIP (direct evidence; Cha 2021, PMID 33367825). Strain BY4741. Condition: YPD medium. Genes bound (4):
PGK1, GUT1, ADH2, ALD4

ChIP (direct evidence; Chidambaram 2022, PMID 35416329). Strain BY4741. Condition: SD medium. Genes bound (2):
TPI1, OPI3

ChIP-PCR assay (direct evidence; Chidambaram 2022, PMID 35416329). Strain BY4741. Condition: media (SD-Leu),  growth continued for 4 h. Genes bound (1):
OPI3

ChIP (direct evidence; PMID 37099808). Strain 288c. Condition: YNB medium. Genes bound (6):
DUR12, GLN3, MUP1, SSY5, GAP1, PUT4

lacZ - wt vs mutant promoter sequence (direct evidence; Scott 1993, PMID 8417350). Strain S288c. Genes bound (1):
TPI1

EMSA (direct evidence; Willett 1993, PMID 8455635). Strain S288c. Condition: in vitro. Genes bound (1):
ENO2

EMSA (direct evidence; Rodicio 1993, PMID 8462867). Strain S288c. Genes bound (1):
GPM1

Chip-on-chip (direct evidence; Lee 2002, PMID 12399584). Strain S288c. Condition: YPD medium; mid-log phase. Genes bound (71):
PGI1, YCL065W, VMA1, UBX3, SUB2, PBP4, MRP10, EHD3, TPI1, RPS13, PRP42, SNU56, OMS1, RPL12B, RPL27B, TRS31, RPL23B, YER138W-A, ECM32, DSD1, ARO2, MRM2, PUS2, ERG4, YGR026W,
MRP13, TDH3, RPS0A, RSM27, YHR140W, YKT6, GPM1, OAC1, NUP100, BCH2, PDC1, SPH1, TSR2, YMR046W-A, YNL203C, SPS19, RPS19A, ADH1, RPL3, RAS1, MSC6, PPQ1, ISU1, RPN7, CUR1,
CYC3, YBL107W-A, NUP170, YBL073W, YBL029W, MRX18, YAR009C, YER137C-A, YGR038C-A, SNR190, YLR035C-A, SNR13, YPR158W-A, SNR6, SNR70, YPR158W-B, YNCE0013W, YNCJ0018W, YNCK0007W, YNCK0017W, YNCH0016C

ChIP-exo (direct evidence; Holland 2019, PMID 30976803). Strain CEN.PK 113-5D. Condition: Cells were cultivated in chemostats in ethanol limited medium with a dilution rate of 0.1 h-1 at 30.C. Samples were collected after steady state was achieved for 48-60 h. Genes bound (60):
PGI1, PDI1, GLK1, ADP1, PGK1, PMP1, GPD1, TPI1, GIS1, CPR1, RPA14, VHS1, PMP3, ESF1, GLY1, URA3, BMH1, MDJ1, HXK1, RNR4, TDH3, PFK1, ENO1, TNA1, ENO2,
GPP1, PDR11, ELO1, CDC6, RNR2, TDH2, MET3, MNN4, GPM1, FBA1, YKR041W, YCT1, FPS1, TRX1, PDC1, EXG1, PFK2, HOR7, SUN4, POR1, PBI2, SHR5, ZEO1, ADH1, PHM7,
MAM3, GPD2, GAC1, CPA1, GDH1, GCR1, HAA1, GPH1, CDC19, TDH1

ChIP-exo (direct evidence; Holland 2019, PMID 30976803). Strain CEN.PK 113-5D. Condition: Cells were cultivated in chemostats in respiratory glucose limited medium with a dilution rate of 0.1 h-1 at 30.C. Samples were collected after steady state was achieved for 48-60 h. Genes bound (66):
PGI1, PDI1, GLK1, ADP1, PGK1, PMP1, GPD1, TPI1, VHS1, PMP3, ESF1, URA3, BMH1, FRS2, GAT1, MDJ1, HXK1, PIL1, RNR4, TDH3, PFK1, ENO1, TNA1, ENO2, GPP1,
PDR11, MET28, YAP5, RNR2, TDH2, RSM7, GPM1, FBA1, IXR1, YKR041W, YCT1, FPS1, TRX1, PDC1, YPS3, EXG1, TAL1, PLB1, PFK2, TDA1, SUN4, PBI2, ZEO1, ADH1, PHM7,
MAM3, GPD2, GAC1, PAC1, CPA1, ALD4, GRE1, KES1, POC4, GCR1, EGD1, PMA2, GPH1, CDC19, HSP26, TDH1

ChIP-exo (direct evidence; Rossi 2021, PMID 33692541). Strain BY4741. Condition: YPD medium, 25.C. Genes bound (87):
TEF2, PGI1, YBR197C, ADP1, PGK1, SRD1, YCR025C, GPD1, GAL3, SNQ2, TPI1, RPS13, ESF1, API2, SNA2, GLY1, IES6, ANP1, UTR5, HYP2, GCN4, YEL008W, MIT1, ECM32, BMH1,
PDA1, GAT1, PMA1, BRP1, RPS25A, HIP1, TDH3, PDX1, PFK1, ENO1, SPC97, YHR173C, ENO2, CTR2, CSS1, YIL055C, YIL054W, GPP1, RPL34B, TDH2, GPM1, NNR2, MCR1, BLI1, FBA1,
MPE1, NUP120, TMA19, YKR041W, UTH1, RPL15A, PDC1, STU2, CCW12, HOG1, HAP1, RSO55, ILV5, BUD22, PFK2, YMR206W, ADH1, YOL085C, MAM3, ATG40, PDR5, PUT4, RPS9A, GPI2, GCR1,
TEF1, CYC3, CDC19, SSA1, EFB1, YBR196C-A, YCR024C-B, YDR524C-B, YGR240C-A, CMC4, YAL037C-A, YBR196C-B

lacZ - wt vs TF mutant (indirect evidence; Türkel 1999, PMID 10455229). Strain YST102. Condition: Exponential growth in YNB media + 0,1% glucose. Genes positively regulated (2):
HXT3, HXT4

lacZ - wt vs TF mutant (indirect evidence; Türkel 1999, PMID 10455229). Strain YST102. Condition: Exponential growth in YNB media + 2% glycerol+2% lactate. Genes positively regulated (2):
HXT3, HXT4

Microarray analysis - wt vs TF mutant (indirect evidence; López 2000, PMID 10940042). Strain S150-2B. Condition: YP medium + 2% lactate + 2% glycerol + 2% glucose. Genes negatively regulated (17):
ADH5, CIT2, HSP30, HMRA2, GPM2, GPG1, VMA22, PRM5, HOP1, BOP2, FMS1, SPG4, URA10, SPS19, ATP6, RRT1, TDH1

Microarray analysis - wt vs TF mutant (indirect evidence; López 2000, PMID 10940042). Strain S150-2B. Condition: YP medium + 2% lactate + 2% glycerol. Genes positively regulated (6):
PGI1, ENO1, ENO2, GPM1, ADH1, GCR1

Microarray analysis - wt vs TF mutant (indirect evidence; López 2000, PMID 10940042). Strain S150-2B. Condition: YP medium + 2% lactate + 2% glycerol + 2% glucose. Genes positively regulated (10):
YRF1-1, SPC25, RNR1, ATF2, FSH1, NKP2, COS10, RSB1, PUT4, MEP3

Microarray analysis - wt vs TF mutant (indirect evidence; López 2000, PMID 10940042). Strain S150-2B. Condition: YP medium + 2% lactate + 2% glycerol. Genes negatively regulated (2):
ASG7, YTA6

Primer extension - wt vs TF mutant (indirect evidence; Deminoff 2001, PMID 11333224). Strain SD5 (MATALFA leu2-3,112 hist6 ura4-52 trp1DELTA:: LEU2 gcr2DELTA::ura3 gcr1DELTA4::URA3). Condition: YPD. Genes positively regulated (6):
RPS14A, RPS2, RPL11B, ENO1, ENO2, CDC19

lacZ - wt vs TF mutant (indirect evidence; Jiao 2002, PMID 11788965). Strain S288c. Condition: SPO (sporulation) medium. Genes positively regulated (1):
REC102

Primer extension - wt vs TF mutant (indirect evidence; Willis 2003, PMID 14668361). Strain KW1474. Condition: Cells were grown in YEP containing 2% glucose ;. Genes positively regulated (3):
CLN1, CLN2, CLN3

Microarray analysis - WT vs TF Deletion (indirect evidence; Sasaki 2005, PMID 15645478). Strain 2845. Condition: Grown in rich medium supplemented with 2% each of glycerol and lactate (YPAGL). For the analysis: Cells grown in glycerol + lactate at 30 °C in 100 ml YPAGL starting from OD600 = 0.01 after subculture in YPAGL; harvest at OD 600 = 0.5. Transcription factor gene deletion. Genes positively regulated (16):
PGI1, PGK1, TPI1, TDH3, PFK1, ENO1, ENO2, GPP1, TDH2, GPM1, FBA1, IDH1, ADH1, IDH2, CDC19, TDH1

Microarray analysis - WT vs TF Deletion (indirect evidence; Sasaki 2005, PMID 15645478). Strain 2845. Condition: Grown in rich medium supplemented with 2% each of glycerol and lactate (YPAGL). For the analysis: Cells grown in glycerol + lactate at 30 °C in 100 ml YPAGL starting from OD600 = 0.01 after subculture in YPAGL; harvest at OD 600 = 0.5. Transcription factor gene deletion. Genes negatively regulated (2):
GLK1, HXT4

Microarray analysis - WT vs TF Deletion (indirect evidence; Sasaki 2005, PMID 15645478). Strain 2845. Condition: Grown in rich medium supplemented with 2% each of glycerol and lactate (YPAGL). For the analysis: Cells grown in glucose at 30 °C in 100 ml rich medium supplemented with 2% glucose (YPAD) in 500 ml Erlenmeyer flasks; harvest at OD 600 = 0.5.. Transcription factor gene deletion. Genes positively regulated (15):
PGK1, TPI1, HXT3, PFK1, ENO1, HXT1, ENO2, GPP1, TDH2, GPM1, FBA1, HXT2, ADH2, ADH1, CDC19

RT-PCR - wt vs TF mutant (indirect evidence; Sasaki 2005, PMID 15645478). Strain C179-15C-F16. Condition: YPAD medium; mid-log phase. Genes negatively regulated (5):
SDH4, HAP2, SDH1, HAP1, ACO1

RT-PCR - wt vs TF mutant (indirect evidence; Sasaki 2005, PMID 15645478). Strain C179-15C-F16. Condition: YPAGL medium; mid-log phase. Genes negatively regulated (5):
HAP2, HAP4, ACO1, HAP5, SIP4

RT-PCR - wt vs TF mutant (indirect evidence; Sasaki 2005, PMID 15645478). Strain C179-15C-F16. Condition: YPAGL medium; mid-log phase. Genes positively regulated (2):
SDH1, HAP1

RT-PCR - wt vs TF mutant (indirect evidence; Sasaki 2005, PMID 15645478). Strain C179-15C-F16. Condition: YPAD medium; mid-log phase. Genes positively regulated (3):
HAP4, HAP5, SIP4

Microarray analysis - wt vs TF mutant (indirect evidence; Sasaki 2005, PMID 15645478). Strain C179-15C-F16. Condition: YPAD medium; mid-log phase. Genes positively regulated (1):
MDH1

lacZ - wt vs TF mutant (indirect evidence; Sasaki 2005, PMID 15789351). Strain C179-15C-F16. Condition: Transformants were grown to a mid-log phase in synthetic dropout medium containing 2% each of glycerol and lactate (GL). Genes positively regulated (2):
ENO1, GCR1

lacZ - wt vs TF mutant (indirect evidence; Sasaki 2005, PMID 15789351). Strain C179-15C-F16. Condition: Transformants were grown to a mid-log phase in synthetic dropout medium containing 2% glucose. Genes positively regulated (2):
ENO1, GCR1

lacZ - wt vs TF mutant (indirect evidence; Sasaki 2005, PMID 15789351). Strain C179-15C-F16. Condition: Transformants were grown to a mid-log phase in synthetic dropout medium containing 2% each of glycerol and lactate (GL). Genes negatively regulated (1):
CYC1

lacZ - wt vs TF mutant (indirect evidence; Sasaki 2005, PMID 15789351). Strain C179-15C-F16. Condition: Transformants were grown to a mid-log phase in synthetic dropout medium containing 2% glucose. Genes negatively regulated (1):
CYC1

RT-PCR - wt vs TF mutant (indirect evidence; Sasaki 2005, PMID 15789351). Strain C179-15C-F16. Condition: mRNA was prepared from the cells grown in YPAGL to an early-log phase. Genes positively regulated (1):
CDC19

Microarray analysis - wt vs TF mutant (indirect evidence; Barbara 2007, PMID 17124610). Strain BY263. Condition: Cells grown in YEP containing either 2% glucose, 3% galactose or 3% raffinose. Genes negatively regulated (1):
FMP45

Microarray analysis - wt vs TF mutant (indirect evidence; Barbara 2007, PMID 17124610). Strain BY263. Condition: Cells grown in YEP containing 3% pyruvate as the carbon source. Cultures were harvested 20 min after glucose addition. Genes positively regulated (2):
RPS24B, RPL6B

Microarray analysis - wt vs TF mutant (indirect evidence; Barbara 2007, PMID 17124610). Strain BY263. Condition: Cells grown in YEP containing 3% pyruvate as the carbon source. Cultures were harvested 60 min after glucose addition. Genes positively regulated (2):
RPS24B, RPL6B

Microarray analysis - wt vs TF mutant (indirect evidence; Barbara 2007, PMID 17124610). Strain BY263. Condition: Cells grown in YEP containing 3% pyruvate as the carbon source. Cultures were harvested immediately prior to the addition of glucose (time zero). Genes positively regulated (2):
RPS24B, RPL6B

Microarray analysis - wt vs TF mutant (indirect evidence; Barbara 2007, PMID 17124610). Strain BY263. Condition: Cells grown in YEP containing either 2% glucose, 3% galactose or 3% raffinose. Genes positively regulated (3):
RPS24B, RPL6B, ADH1

Microarray analysis - wt vs TF mutant (indirect evidence; Reimand 2010, PMID 20385592). Strain S288c. Condition: YPD medium; mid-log phase. Genes positively regulated (6):
YML116W-A, YML057C-A, YML009W-B, ABP140, YAL042C-A, YAL034C-B

Microarray analysis - wt vs TF mutant (indirect evidence; Reimand 2010, PMID 20385592). Strain S288c. Condition: YPD medium; mid-log phase. Genes negatively regulated (2):
YDR034C-D, YDR210C-D

RT-PCR - wt vs TF mutant (indirect evidence; Kang 2014, PMID 24850134). Strain S288c. Condition: 2% glucose. Genes negatively regulated (1):
PHO92

mRNA decay assays WT vs TF mutant (indirect evidence; Kang 2014, PMID 24850134). Strain S288c. Condition: glicerol. Genes negatively regulated (1):
PHO4

RT-PCR - wt vs TF mutant (indirect evidence; Ravi 2019, PMID 30879088). Strain BY4741. Condition: SC medium. Genes positively regulated (6):
KCS1, INO2, INM1, INO1, INO4, PIS1

Western blot (indirect evidence; Ravi 2019, PMID 30879088). Strain BY4741. Condition: SD-Ura (0.2% dextrose and 1.8% galactose). Genes positively regulated (1):
KCS1

Western blot (indirect evidence; Ravi 2019, PMID 30879088). Strain BY4741. Condition: SD-Ura (0.2% dextrose and 1.8% galactose) with  75 microM inositol. Genes positively regulated (1):
KCS1

RT-PCR - wt vs TF mutant (indirect evidence; Ravi 2019, PMID 30879088). Strain BY4741. Condition: synthetic complete medium 2% Dextrose with 75 microM inositol. Genes positively regulated (5):
INO2, INM1, INO1, INO4, PIS1

BETA-galactosidase assay (indirect evidence; Ravi 2019, PMID 30879088). Strain BY4741. Condition: synthetic complete medium-Ura 30 .C for 4 h. Genes positively regulated (2):
INO1, PIS1

BETA-galactosidase assay (indirect evidence; Ravi 2019, PMID 30879088). Strain BY4741. Condition: synthetic complete medium-Ura with 75 microM inositol, 30 .C for 4 h. Genes positively regulated (2):
INO1, PIS1

RT-PCR - wt vs TF mutant (indirect evidence; Cha 2021, PMID 33367825). Strain BY4741. Condition: YPD media exponential phase. Genes positively regulated (4):
PGK1, ENO2, ADH1, CDC19

RT-PCR - wt vs TF mutant (indirect evidence; Cha 2021, PMID 33367825). Strain BY4741. Condition: YPD media diauxic shift phase. Genes positively regulated (3):
GUT1, ADH2, ALD4

lacZ - wt vs TF mutant (indirect evidence; Chidambaram 2022, PMID 35416329). Strain BY4741. Condition: SD medium. Genes positively regulated (1):
OPI3

lacZ - wt vs TF mutant (indirect evidence; Chidambaram 2022, PMID 35416329). Strain BY4741. Condition: SD-Ura medium containing 2% glucose, mid-log phase. Genes positively regulated (1):
OPI3

RT-PCR - wt vs TF mutant (indirect evidence; Chidambaram 2022, PMID 35416329). Strain BY4741. Condition: SD medium. Genes positively regulated (1):
OPI3

RT-PCR - wt vs TF overexpression (indirect evidence; Chidambaram 2022, PMID 35416329). Strain BY4741. Condition: SD medium. Genes positively regulated (1):
OPI3

RT-PCR - wt vs TF overexpression (indirect evidence; Chidambaram 2022, PMID 35416329). Strain BY4741. Condition: mid-log phase. Genes positively regulated (1):
OPI3

Beta-gal - wt vs TF mutant (indirect evidence; Chidambaram 2022, PMID 35416329). Strain BY4741. Condition: SD medium. Genes positively regulated (1):
OPI3

Beta-gal - wt vs TFBS mutant (indirect evidence; Chidambaram 2022, PMID 35416329). Strain BY4741. Condition: SD medium. Genes positively regulated (1):
OPI3

RT-PCR - wt vs TF GOF mutant (indirect evidence; Chidambaram 2022, PMID 35416329). Strain BY4741. Condition: SD medium. Genes positively regulated (1):
OPI3

Western blot - wt vs TF mutant (indirect evidence; Holland 1987, PMID 3547083). Strain S288c. Condition: YP 2% glycerol 2% lactate. Genes positively regulated (5):
TDH3, ENO1, ENO2, TDH2, TDH1

GFP - wt vs TF point mutant (indirect evidence; PMID 36326816). Strain BY4741. Condition: SC medium. Genes positively regulated (1):
ENO2

Northern blot - wt vs TF mutant (indirect evidence; Nishi 1995, PMID 7739544). Strain S173-6B. Condition: YNB glucose medium. Genes positively regulated (7):
PGK1, TPI1, ENO1, ENO2, PGM1, CDC19, TDH1

Northern blot - wt vs TF mutant (indirect evidence; Henry 1994, PMID 7808400). Strain S288c. Condition: Minimal medium; mid-log phase. Genes positively regulated (1):
PGK1

lacZ - wt vs TF mutant (indirect evidence; García-Arranz 1994, PMID 8027068). Strain S288c. Condition: SD medium; mid-log phase. Genes positively regulated (1):
APA1

 (Kuroda 1994, PMID 8119960). Strain S288c. Genes regulated, sign not stated (1):
TDH3

Northern blot - wt vs TF mutant (indirect evidence; Liesen 1996, PMID 8866484). Strain S288c. Condition: YPD medium; mid-log phase. Genes positively regulated (1):
PDC1

Microarray analysis - WT vs TF Deletion (indirect evidence; Sasaki 2005, PMID 15645478). Strain 2845. Condition: Grown in rich medium supplemented with 2% each of glycerol and lactate (YPAGL). For the analysis: Cells grown in glucose at 30 °C in 100 ml rich medium supplemented with 2% glucose (YPAD) in 500 ml Erlenmeyer flasks; harvest at OD 600 = 0.5.. Transcription factor gene deletion. Genes negatively regulated (42):
GLK1, CIT2, COX9, ATP16, SDH4, ATP5, ATP17, QCR7, DLD3, RIP1, LPD1, QCR6, HXK1, COX13, COX4, PYC1, LSC2, GUT2, QCR8, CYC1, ATP2, SDH1, SDH3, ATP7, PCK1,
SDH2, COX12, IDP2, ACO1, FBP1, COX8, NDI1, CYB2, COX5A, CIT1, FUM1, CIT3, ATP20, QCR2, ATP1, ATP3, TDH1

Microarray analysis - WT vs TF Deletion (indirect evidence; Barbara 2007, PMID 17124610). Strain BY263. Condition: Cultures grown to early logarithmic phase in YEP containing 3% galactose. Transcription factor gene deletion. Genes negatively regulated (6022):
PAU8, SEO1, YAL066W, YAL065C, YAL064W-B, TDA8, YAL064W, FLO9, YBR089W, NHP6B, YBR090C, TIM12, PHO3, PHO5, PBY1, RXT2, YBR096W, VPS15, MMS4, YBR099C, FES1, EXO84, SIF2, YBR103C-A, YMC2,
VID24, SND3, IML3, AIM3, CMD1, ALG1, YSA1, CYC8, YBR113W, RAD16, LYS2, YBR116C, TKL2, CBP6, GRS1, MRPL36, YBR124W, PTC4, TPS1, VMA2, ATG14, OPY1, SHE3, CCZ1, AGP2,
HSL7, YBR134W, CKS1, MEC1, YBR137W, YBR138C, ATG42, IRA1, BMT2, MAK5, SUP45, YBR144C, ADH5, MRPS9, RTC2, YSW1, ARA1, TBS1, APD1, SPP381, RIB7, RPB5, CNS1, SLI15, ICS2,
AMN1, IFA38, CDC28, TOS1, YSY6, EXO5, ARL1, UBS1, TYR1, POP7, PEX32, SSE2, NPL4, SEC66, SMY2, UMP1, YBR174C, SWD3, ECM31, EHT1, YBR178W, FZO1, DTR1, RPS6B, SMP1,
YPC1, YBR184W, MBA1, PCH2, NTC20, RPS9B, YBR190W, RPL21A, RIM2, MED8, AIM4, PGI1, YBR197C, KTR4, BEM1, DER1, MCM7, COS111, LDH1, KTR3, YBR206W, FTH1, DUR12, YBR209W, ERV15,
AME1, NGR1, MET8, SDS24, HPC2, YBP1, ATG12, PYC2, YBR220C, PDB1, PCS60, TDP1, YBR224W, YBR225W, YBR226C, MCX1, SLX1, ROT2, OM14, SWC5, YBR232C, PBP2, DAD3, ARC40, VHC1,
ABD1, PRP5, AAG1, ERT1, THI2, VVS1, YBR242W, ALG7, GPX2, ISW1, RRT2, ENP1, HIS7, ARO4, SPO23, MRPS5, DUT1, SRB6, TRS20, MTC4, RCF3, RIB5, POP4, SHG1, YBR259W,
RGD1, TAE1, MIC12, SHM1, YPT10, TSC10, REI1, SLM6, BIT2, EFM2, HSM3, UBX7, CHK1, RIF1, PPS1, YBR277C, DPB3, PAF1, SAF1, DUG2, MRPL27, SSH1, YBR284W, HAB1, APE3,
YBR287W, APM3, SNF5, BSD2, CTP1, YBR292C, VBA2, SUL1, PCA1, PHO89, MAL32, YBR300C, PAU24, COS2, YCL076W, GEX1, VBA3, YCL068C, HMLALPHA2, HMLALPHA1, CHA1, VAC17, MRC1, KRR1, FYV5,
MIC10, PRD1, PEX34, KAR4, SPB1, PBN1, LRE1, APA1, KTA1, SPS22, POF1, EMC1, YCL046W, MGR1, PDI1, YCL041C, YCL042W, GLK1, GID7, ATG22, SRO9, GFD2, GRX1, LSB5, MXR2,
STE50, RRP7, HIS4, BIK1, RNQ1, FUS1, HBN1, FRM2, AGP1, YCL023C, KCC4, YCL021W-A, LEU2, NFS1, DCC1, BUD3, ILV6, STP22, CWH36, LDB16, PGS1, YCL002C, RER1, YCL001W-A, YCL001W-B,
YCR001W, CDC10, MRPL32, YCP4, CIT2, YCR006C, DFP3, SAT4, RVS161, ADP1, PGK1, YCR013C, POL4, CTO1, RBP95, CWH43, SRD1, YCR018C-A, MAK32, PET18, MAK31, HTL1, HSP30, YCR022C, YCR023C,
SLM5, PMP1, YCR025C, NPP1, RHB1, FEN2, RIM1, SYP1, RPS14A, BPH1, ELO2, RRP43, RBK1, PHO87, BUD5, YCR038W-A, MATALPHA2, MATALPHA1, YCR041W, TAF2, YCR043C, PER1, RRT12, IMG1, YCR049C,
ARE1, RSC6, THR4, CTR86, PWP2, YIH1, TAH1, TVS1, YCR064C, BUD31, HCM1, RAD18, SED4, ATG15, CPR4, IMG2, RSA4, SSK22, SOL2, ERS1, FUB1, PAT1, PTC6, SRB8, AHC2,
TRX3, YCR085W, CSM1, YCR087W, YCR087C-A, ABP1, FIG2, YCR090C, KIN82, MSH3, CDC39, OCA4, HMRA2, HMRA1, YCR097W-A, GIT1, YCR099C, EMA35, YCR102W-A, PAU3, ADH7, AAD3, COS7, YDL247W-A, MPH2,
SOR2, HXT15, THI13, AAD4, YDL242W, YDL241W, ADY3, GUD1, AIM6, PHO13, YPD1, GYP7, MFG1, OST4, BRE4, PTP1, SSB1, YDL228C, HO, GCS1, SHS1, WHI4, HBT1, YDL221W, CDC13,
DTD1, YDL218W, TIM22, RRI1, GDH2, PRR2, NOP6, SHR3, YDL211C, UGA4, CWC2, NHP2, GLE1, YCX1, HEM3, RTN2, ACK1, MRPL11, TRM8, MGT1, GGC1, ASF2, YDL196W, SEC31, SNF3,
NUS1, ARF1, RPL35A, UFD2, RBS1, PPH22, YDL187C, YDL186W, YDL185C-A, VMA1, RPL41A, MRX19, INH1, AIT1, PCL9, DLD2, YDL177C, GID12, AIR2, DLD1, PAR32, YDL172C, GLT1, UGA3, UGX2,
SFA1, NRP1, FAP7, CDC36, CDC9, YDL163W, ENT1, DHH1, YDL159W-A, STE7, YDL158C, DMO2, CMR1, CLB3, MSH5, SAS10, YDL152W, BUD30, RPC53, ATG9, NOP14, RPN5, LDB17, COP1, YDL144C,
CCT4, CRD1, BPL1, RPO21, SCM3, RGT2, ARF2, RPL35B, RDI1, PPH21, RPL41B, SRF1, CDC53, STF1, RPP1B, YDL129W, VCX1, PCL2, CDC48, HNT1, YDL124W, SNA4, UBP1, EXP1, YFH1,
HEM25, YDL118W, CYK3, NUP84, IWR1, YDL114W-A, YDL114W, ATG20, TRM3, RRP42, TMA17, YDL109C, KIN28, MSS2, PHO2, NSE4, QRI7, QRI1, POL3, GET3, BUG1, SNU23, RPN6, YDL096C, PMT1,
YDL094C, PMT5, SRP14, UBX3, RAM1, NUR1, ASM4, LUC7, YDL086W, YDL085C-A, NDE2, SUB2, RPS16B, RPL13A, RPP1A, THI3, MRK1, MDH3, VAM6, RXT3, RPL31A, BRE1, AHK1, YET3, YDL071C,
BDF2, CBS1, YDL068W, COX9, IDP1, PEX19, UBC9, SYO1, YDL062W, RPS29B, TSR1, RAD59, USO1, YDL057W, MBP1, PSA1, MCH1, PBP4, SLC1, LHP1, YDL050C, KNH1, STP4, SIT4, NPC2,
MRP10, FAD1, MTF2, PRP11, SIR2, YDL041W, NAT1, PRM7, YDL038C, BSC1, PUS9, GPR1, YDL034W, SLM3, YDL032W, DBP10, PRP9, ARP2, MPS1, MRX9, YDL026W, RTK1, DIA3, YDL023C, GPD1,
GPM2, RPN4, OSH2, ERP3, CDC7, YDL016C, TSC13, NOP1, SLX5, YDL012C, YDL011C, GRX6, YDL009C, APC11, RPT2, PTC1, MED2, ATP16, MCD1, RMD1, NTH1, YRB1, RCR2, RAD57, MAF1,
SOK1, TRP1, YDR008C, GAL3, YDR010C, SNQ2, RPL4B, PSF1, RAD61, YDR015C, DAD1, KCS1, MLG1, GCV1, DAS2, FAL1, ATG31, SES1, FYV1, RPS11A, NSI1, VPS54, REG1, YDR029W, RAD28,
MIX14, PST2, MRH1, LYS14, YDR034C-A, CPP3, ARO3, EHD3, KRS1, ENA5, ENA2, ENA1, RSM10, YDR042C, NRG1, HEM13, RPC11, BAP3, HEM12, YDR048C, VMS1, TPI1, DET1, DBF4, YDR053W,
CDC34, PST1, EMC10, YOS9, UBC5, MAK21, YDR061W, LCB2, AIM7, RPS13, RRG1, RTR2, OCA6, DOS2, DOA4, FMP16, PAA1, IPT1, SNF11, TPS2, PPH3, RAD55, SED1, SHU2, PET100,
TFB5, VPS41, PDC2, STN1, RRP8, TVP23, AFR1, SSS1, RRP1, SLU7, VTC5, ILT1, RLI1, UBC13, DNF2, YDR094W, YDR095C, GIS1, MSH6, GRX3, BMH2, TVP15, ARX1, YDR102C, STE5,
SPO71, TMS1, ARP10, TMN2, TRS85, YDR109C, FOB1, ALT2, YDR112W, YDR114C, MRX14, MRPL1, TMA64, APC4, VBA4, TRM1, DPB4, KIN1, INO2, YDR124W, ECM18, SWF1, ARO1, MTC5, SAC6,
FIN1, YDR131C, MRX16, YDR133C, CCW22, YCF1, VPS61, RGP1, HPR1, RUB1, MTQ2, DOP1, PEX7, SAN1, MKC7, TAF12, SWI5, EKI1, KGD2, YDR149C, NUM1, CTH1, GIR2, ENT5, YDR154C,
CPR1, RPA14, YDR157W, HOM2, SAC3, SSY1, ACL4, NBP2, CWC15, SEC1, TRM82, SEC5, TAF10, CDC37, STB3, SEC7, HSP42, SUP35, ARG82, HMO1, RSM24, NGG1, UBC1, SDH4, CSN9,
NVJ3, SCC2, SAS4, CDC1, PLP1, ATC1, UPS3, SND1, CCT6, SLY1, RVB1, HST4, NUP42, YDR193W, MSS116, CBS2, RKM2, YDR199W, VPS64, SPC19, RAV2, YDR203W, COQ4, MSC2, EBS1,
UME6, MSS4, YDR209C, CPP2, GCD6, TCP1, UPC2, AHA1, YDR215C, SPR28, MFB1, YDR220C, GTB1, YDR222W, CRF1, HTB1, HTA1, ADK1, SIR4, PCF11, IVY1, YDR230W, COX20, HEM1, RTN1,
LYS4, PRP42, FMN1, MRPL7, SEC26, YDR239C, SNU56, BUD26, AMD2, PRP28, PEX5, MNN10, TRS23, VHS1, YDR248C, YDR249C, YDR250C, PAM1, BTT1, MET32, CHL4, RMD5, CTA1, RKM4, HSP78,
YAP6, SWM1, EXG2, YDR262W, DIN7, AKR1, PEX10, HEL2, CIA1, MSW1, YDR269C, CCC2, YDR271C, GLO2, DON1, YDR274C, TLD1, PMP3, MTH1, YDR278C, RNH202, RRP45, PHM6, MRX10, GCN2,
DPP1, ZIP1, MGP12, INM2, NSE3, RTT103, YDR290W, HRQ1, SRP101, SSD1, DPL1, HDA2, MHR1, SUR2, ATP5, BFR2, PRO1, CFT1, GPI11, RSC3, CPR5, HNT2, PFU1, PMT7, SRB7,
GIC2, SUM1, TFB1, SSF2, PIB1, RAD34, IPK1, OMS1, HIM1, MCM21, YFT2, SWA2, DAD4, ASP1, MRPL35, TIM11, PEP7, UTP4, YCG1, YSP2, YDR327W, SKP1, PEX3, UBX5, GPI8,
IRC3, RQC1, SWR1, MSN5, MRX8, MRPS28, YDR338C, FCF1, YDR340W, YDR341C, HXT7, HXT6, YDR344C, HXT3, SVF1, MRP1, PAL1, YPS7, ATP22, SBE2, YPQ2, TRR1, TRP4, YDR355C, SPC110,
CNL1, GGA1, EAF1, YDR360W, BCP1, TFC6, ESC2, SEM1, CDC40, ESF1, MOR1, KEI1, YPR1, XRS2, DXO1, CTS2, VPS74, FRQ1, PHO92, BCS1, ARH1, ATP17, LSM6, RGA2, SDH6,
ARO10, YRA1, COI1, RPP2B, NKP1, ATO3, EFT2, MUS81, CIN10, RVS167, SAC7, UBA2, IAT4, SPT3, RPT3, SXM1, YDR396W, NCB2, UTP5, HPT1, URH1, YDR401W, DIT2, DIT1, RPB7,
MRP20, PDR15, TRS120, ADE8, SIZ1, STE14, DFM1, RRP17, YDR413C, ERD1, YDR415C, SYF1, YDR417C, RPL12B, RAD30, HKR1, ARO80, SIP1, CAD1, DYN2, SNX41, YDR426C, RPN9, BNA7, TIF35,
CYM1, YDR431W, NPL3, YDR433W, GPI17, PPM1, PPZ2, GPI19, THI74, DOT1, APT2, YDR442W, SSN2, YDR444W, YDR445C, ECM11, RPS17B, ADA2, UTP6, RPS18A, YHP1, PPN1, TSA2, GUK1, YDR455C,
NHX1, TOM1, HEH2, PFA5, TFB3, MFA1, MRPL28, STP1, SPP41, RMT2, PKH3, YDR467C, TLG1, SDC1, UGO1, RPL27B, TRS31, PRP3, YDR474C, JIP4, YDR476C, SNF1, SNM1, PEX29, DIG2,
PHO8, CWC21, KRE2, VPS52, VPS72, VPS60, RIB3, PKH1, YDR491C, IZH1, MZM1, RSM28, VPS3, PUF6, ITR1, SEC20, LCD1, RPL37B, PLM2, SAM2, LPP1, SPG3, PSP1, GMC1, GIN4,
GNP1, YDR509W, SMT3, SDH7, EMI1, GRX2, YDR514C, SLF1, GRH1, EUG1, FPR2, URC2, YDR521W, SPS2, SPS1, AGE1, API2, SNA2, YDR526C, RBA50, HLR1, QCR7, APA2, CAB1, KRE28,
HSP31, FIT1, YDR535C, STL1, YDR537C, PAD1, FDC1, IRC4, YDR541C, PAU10, YDR543C, YDR544C, YRF1-1, YEL077C, YEL075W-A, YEL075C, YEL074W, YEL073C, RMD6, DLD3, DSF1, HXT13, YEL068C, HPA3, SIT1,
AVT2, CAN1, NPR2, CIN8, PRB1, SOM1, HHY1, PCM1, SDD1, HAT2, POL5, RPL12A, MAK10, AFG1, VMA8, PAU2, TCA17, FRD1, GLY1, YEL045C, GTA1, GDA1, YEF1, UTR2, CYC7,
UTR4, RAD23, ANP1, UTR5, HYP2, MTC7, MCM3, SPF1, ECM10, BUD16, YEL028W, VMA3, SNU13, YEL025C, RIP1, YEL023C, GEA2, URA3, TIM9, PXP1, MMS21, EAF5, PMP2, GTT3, NPP2,
EDC3, YEL014C, VAC8, UBC8, GLC3, YEL010W, GCN4, YEL008W, MIT1, YEA6, YEA4, GIM4, WBP1, IRC22, MNN1, NOP16, PMI40, FMP52, YND1, NUG1, PAC2, TMA20, SEC3, TIR1, PRE1,
PRP22, HEM14, BUD25, BIM1, AFG3, SPC25, ISC1, SBH2, GPA2, RPN3, SRB4, PRO3, YAT2, GCD11, CHO1, GAL83, MIG3, SMB1, CHZ1, FIR1, ZRG8, YER034W, EDC2, ARB1, PHM8,
KRE29, HVG1, YER039C-A, GLN3, YEN1, MXR1, SAH1, ERG28, ACA1, SPO73, SAP1, CAJ1, ISD11, TPA1, RSM18, JHD1, HOM3, PIC2, HIS1, FCY2, RPL34A, HMF1, PET117, PCL6, FCY21,
FCY22, CEM1, GPP2, THO1, VHR2, ICL1, RRT13, YER066C-A, RGI1, MOT2, ARG56, RNR1, TDA2, ALD5, RPS24A, YOS1, PTP3, YER076C, MRX1, ICP55, YER079W, AIM9, SER3, UTP7, GET2,
YER084W, LDM1, ILV1, AIM10, SBH1, DOT6, PTC2, TRP2, MET6, YER091C-A, IES5, TSC11, AIM11, PUP3, RAD51, SHC1, YER097W, UBP9, PRS2, UBC6, AST2, RPS8B, SSA4, RTT105, NUP157,
MAM1, GLE2, FLO8, KAP123, SWI4, LSM4, TMN3, BOI2, SPR6, SLX8, RPL23B, SHO1, AVT6, YER119C-A, SCS2, YER121W, GLO3, YCK3, DSE1, NSA2, LCP5, VFA1, COM2, RPS26B, PMD1,
GLC7, YER134C, YER135C, GDI1, YER137C, RTR1, EMP65, COX15, MAG1, DDI1, FTR1, LSM5, SCC4, SPT15, PEA2, SPI1, UBP3, YER152C, PET122, OXA1, BEM2, COG3, YER158C, BUR6, SPT2,
RAD4, GCG1, CHD1, PAB1, DNF1, BCK2, CCA1, RPH1, ADK2, RAD3, BRR2, RAD24, GRX4, TMT1, ECM32, BMH1, PDA1, DMC1, ISC10, YER181C, FMP10, FAU1, TOG1, PUG1, YER186C,
YER187W, YER188W, YER189W, YRF1-2, YFL068W, YFL067W, YFL066C, YFL065C, YFL064C, YFL063W, COS4, DDI3, SNO3, SNZ3, THI5, AAD16, AAD6, AGP3, AQY3, DAK2, ZNF1, YFL051C, ALR2, SWP82, EMP47,
RGD2, FMP32, SEC53, OTU1, LAM5, FET5, YFL040W, ACT1, YPT1, TUB2, RPO41, MOB2, RPL22B, MIL1, RIM15, YFL032W, HAC1, AGX1, CAK1, CAF16, GYP8, STE2, BST1, EPL1, BUD27,
FRS2, GAT1, PAU5, YFL019C, LPD1, SMX2, GNA1, MDJ1, YFL015C, HSP12, YFL012W-A, IES1, YFL012W, HXT10, AUA1, WWM1, BLM10, YFL006W, SEC4, VTC2, MSH4, SPB4, DEG1, LOC1, NIC96,
YPI1, RPN11, YFR006W, YFH7, FAR7, UBP6, MIC19, DCV1, YFR012W-A, IOC3, CMK1, GSY1, AIP5, IGD1, YFR018C, FAB1, CSS2, ATG18, ROG3, PES4, LSB3, HIS2, ULI1, ECO1, CDC14,
PTR3, MET10, SMC2, RPL2A, RRT5, RPL29, QCR6, PHO4, YFR035C, CDC26, RSC8, IRC5, OSW7, SAP155, ERJ5, KEG1, IRC6, DUG1, MRX20, CNN1, BNA6, KGD4, PRE4, RET2, RPN12,
HXK1, YFR054C, YFR056C, IRC7, YFR057W, COS12, YGL262W, PAU11, YGL260W, YPS5, YGL258W-A, VEL1, MNT2, ADH4, ZRT1, FZF1, RTG2, HFM1, RMR1, ZIP2, PDE1, BRR6, RAI1, GUS1, RTF1,
TAD1, KAP114, YGL239C, CSE1, HAP2, MTO1, YGL235W, ADE57, SEC15, TAN1, EMC4, YGL230C, SAP4, SHE10, VID30, OST5, MTC3, VRG4, SDT1, COG1, EDC1, NIF3, BOL2, MDM34, YGL218W,
YGL217C, KIP3, CLG1, YGL214W, SKI8, VAM7, NCS6, YPT32, MIG2, SIP2, SPT16, CHC1, POX1, YGL204C, KEX1, ARO8, MCM6, EMP24, YGL199C, YIP4, MDS3, DSD1, GCN1, HOS2, YGL193C,
IME4, COX13, CDC55, RPS26A, YGL188C, COX4, TPN1, YGL185C, STR3, MND1, YGL182C, GTS1, ATG1, TOS3, MPT5, YGL177W, YGL176C, SAE2, BUD13, XRN1, NUP49, ROK1, SPO74, SUA5, HUR1,
PMR1, CUP2, YGL165C, YRB30, RAD54, SUT1, YIP5, AIM14, YGL159W, RCK1, ARI1, AMS1, CDC43, LYS5, PEX14, YGL152C, NUT1, INO80, YGL149W, ARO2, RPL9A, RRT6, TIP20, ROG1, MRF1,
GPI10, HUL5, YGL140C, FLC3, YGL138C, SEC27, MRM2, RPL1B, PCL10, ITC1, YGL132W, SNT2, CEG1, RSM23, CWC23, SOH1, SCS3, MET13, MON1, RPS2, NAB2, GPG1, PRP43, COQ8, YGL118C,
ARO5, CDC20, SNF4, YGL114W, SLD3, TAF6, NSA1, CUE3, YGL109W, YGL108C, RMD9, MLC1, ARC1, VPS73, RPL28, YGL102C, YGK1, SEH1, LSG1, USE1, SRM1, TOS8, VPS45, PAN2, SPC105,
NUP145, NBP35, LIF1, MF(ALPHA)2, YGL088W, MMS2, MAD1, LCL3, GUP1, SCY1, MIY3, YGL081W, MPC1, KXD1, DBP3, HNM1, RPL7A, MPS2, YGL074C, HSF1, AFT1, RPB9, YGL069C, MNP1, NPY1,
SGF73, ALG2, MRH4, PUS2, PYC1, DUO1, YBP2, PKP2, RAD6, GEP7, SDS23, OLE1, ERV14, PRM8, YGL052W, MST27, TYW3, TIF4632, RPT6, ALG13, RIM8, DST1, YGL042C, YGL041C, YGL039W,

Systematic name: YPL075W
Product: transcription regulator GCR1
